Organism: Christiangramia forsetii (strain DSM 17595 / CGMCC 1.15422 / KT0803) (Gramella forsetii)

Member: 2-succinyl-5-enolpyruvyl-6-hydroxy-3-cyclohexene-1-carboxylate synthase, gene menD (GFO_2075), UniProt A0M345, EC 2.2.1.9
  isochorismate + 2-oxoglutarate + H(+) = 5-enolpyruvoyl-6-hydroxy-2-succinyl-cyclohex-3-ene-1-carboxylate + CO2 [RHEA:25593]
  Cofactors: Mg(2+), Mn(2+), thiamine diphosphate
  Function: Catalyzes the thiamine diphosphate-dependent decarboxylation of 2-oxoglutarate and the subsequent addition of the resulting succinic semialdehyde-thiamine pyrophosphate anion to isochorismate to yield 2-succinyl-5-enolpyruvyl-6-hydroxy-3-cyclohexene-1-carboxylate (SEPHCHC).
  Evidence for the pathway: by sequence model

Pathway: menaquinone biosynthesis (quinol/quinone metabolism) in Christiangramia forsetii (strain DSM 17595 / CGMCC 1.15422 / KT0803) (Gramella forsetii).
